L-methionine biosynthesis via salvage pathway in Desulfatibacillum aliphaticivorans

Class: Amino-acid biosynthesis

Sub-pathway: L-methionine from S-methyl-5-thio-alpha-D-ribose 1-phosphate
Step 1 of 6: Methylthioribose-1-phosphate isomerase, gene mtnA (Dalk_3757), UniProt B8FLU0, EC 5.3.1.23
  5-(methylsulfanyl)-alpha-D-ribose 1-phosphate = 5-(methylsulfanyl)-D-ribulose 1-phosphate [RHEA:19989]
  Evidence for the pathway: by sequence model
